MNXR204252: reaction in the MetaNetX namespace

Reaction: PMF (MNXM01) [side 1] + Arginyl-Lysyl-Aspartate (MNXM1560564) [side 1] = PMF (MNXM01) [side 2] + Arginyl-Lysyl-Aspartate (MNXM1560564) [side 2]
Mass and charge balanced. Transport between compartments.
Compounds:
- PMF (MNXM01; mnx:PMF), H, charge 1, SMILES [H+]
- Arginyl-Lysyl-Aspartate (MNXM1560564; vmhM:arglysasp), C16H32N7O6, charge 1, SMILES [H]/N=C(\N)NCCCC(N)C(O)=NC(CCCC[NH3+])C(O)=NC(CC(=O)O)C(=O)O

The same reaction in each source database:
- VMH ARGLYSASPt: h [extracellular] + Arginyl-Lysyl-Aspartate [extracellular] => h [cytosol] + Arginyl-Lysyl-Aspartate [cytosol]
